Data on one enzyme class from the literature (BRENDA)
Reaction: a UDP-2-N,3-O-bis[(3R)-3-hydroxyacyl]-alpha-D-glucosamine + a lipid X = UDP + a lipid A disaccharide
Reaction and mechanism in Escherichia coli: a UDP-2-N,3-O-bis[(3R)-3-hydroxyacyl]-alpha-D-glucosamine + a lipid X = UDP + a lipid A disaccharide (enzyme LpxB catalyzes the nucleophilic attack of the 6'-hydroxyl of lipid X (1) on the anomeric carbon of UDP-DAG (2) with UDP as the leaving group. As for other inverting GT-B enzymes, this reaction is thought to proceed by an SN2 mechanism) [Bohl 2018]
Natural substrates and products in Escherichia coli: UDP-2,3-bis((R)-3-hydroxytetradecanoyl)-alpha-D-glucosamine + 2,3-bis((R)-3-hydroxytetradecanoyl)-alpha-D-glucosaminyl 1-phosphate -> UDP + 2,3-bis((R)-3-hydroxytetradecanoyl)-beta-D-glucosaminyl-(1->6)-2,3-bis((R)-3-hydroxytetradecanoyl)-alpha-D-glucosaminyl 1-phosphate (involved with EC 2.3.1.129 and EC 2.7.1.130 in the biosynthesis of the phosphorylated glycolipid, Lipid A, in the outer membrane of E. coli and other gram-negative bacteria) [Ray 1984, Raetz 1992]; UDP-2,3-bis((R)-3-hydroxytetradecanoyl)-alpha-D-glucosamine + 2,3-bis((R)-3-hydroxytetradecanoyl)-alpha-D-glucosaminyl 1-phosphate -> UDP + 2,3-bis((R)-3-hydroxytetradecanoyl)-beta-D-glucosaminyl-(1->6)-2,3-bis((R)-3-hydroxytetradecanoyl)-alpha-D-glucosaminyl 1-phosphate (involved in lipid A biosynthesis) [Crowell 1987, Crowell 1986]; UDP-2,3-bis((R)-3-hydroxytetradecanoyl)-alpha-D-glucosamine + 2,3-bis((R)-3-hydroxytetradecanoyl)-alpha-D-glucosaminyl 1-phosphate -> UDP + 2,3-bis((R)-3-hydroxytetradecanoyl)-beta-D-glucosaminyl-(1->6)-2,3-bis((R)-3-hydroxytetradecanoyl)-alpha-D-glucosaminyl 1-phosphate [Milla 1996]; LpxB combines lipid X with the preceding lipid metabolite, UDP-2,3-bis(beta-hydroxymyristoyl)-D-glucosamine, to form lipid A disaccharide [Emiola 2014]; UDP-2-N,3-O-bis[(3R)-3-hydroxytetradecanoyl]-alpha-D-glucosamine + 2-N,3-O-bis[(3R)-3-hydroxytetradecanoyl]-alpha-D-glucosaminyl 1-phosphate -> UDP + 2-N,3-O-bis[(3R)-3-hydroxytetradecanoyl]-beta-D-glucosaminyl-(1->6)-2-N,3-O-bis[(3R)-3-hydroxytetradecanoyl]-alpha-D-glucosaminyl 1-phosphate [Zhou 2017, Bohl 2018]
Substrates and products in Escherichia coli: UDP-2,3-bis((R)-3-hydroxytetradecanoyl)-alpha-D-glucosamine + 2,3-bis((R)-3-hydroxytetradecanoyl)-alpha-D-glucosaminyl 1-phosphate -> UDP + 2,3-bis((R)-3-hydroxytetradecanoyl)-beta-D-glucosaminyl-(1->6)-2,3-bis((R)-3-hydroxytetradecanoyl)-alpha-D-glucosaminyl 1-phosphate (product: product analysis) [Ray 1984]; UDP-2,3-bis((R)-3-hydroxytetradecanoyl)-alpha-D-glucosamine + 2,3-bis((R)-3-hydroxytetradecanoyl)-alpha-D-glucosaminyl 1-phosphate => UDP + 2,3-bis((R)-3-hydroxytetradecanoyl)-beta-D-glucosaminyl-(1->6)-2,3-bis((R)-3-hydroxytetradecanoyl)-alpha-D-glucosaminyl 1-phosphate [Crowell 1987, Milla 1996]; UDP-2,3-bis((R)-3-hydroxytetradecanoyl)-alpha-D-glucosamine + 2,3-bis((R)-3-hydroxytetradecanoyl)-alpha-D-glucosaminyl 1-phosphate -> UDP + 2,3-bis((R)-3-hydroxytetradecanoyl)-beta-D-glucosaminyl-(1->6)-2,3-bis((R)-3-hydroxytetradecanoyl)-alpha-D-glucosaminyl 1-phosphate [Crowell 1986]; UDP-2,3-bis((R)-3-hydroxytetradecanoyl)-alpha-D-glucosamine + 2,3-bis((R)-3-hydroxytetradecanoyl)-alpha-D-glucosaminyl 1-phosphate -> UDP + 2,3-bis((R)-3-hydroxytetradecanoyl)-beta-D-glucosaminyl-(1->6)-2,3-bis((R)-3-hydroxytetradecanoyl)-alpha-D-glucosaminyl 1-phosphate (2,3-diacylglucosamine 1-phosphate is lipid X) [Radika 1988, Vyplel 1992]; UDP-3-((R)-3-hydroxytetradecanoyl)-N-acetyl-alpha-D-glucosamine + 2,3-bis((R)-3-hydroxytetradecanoyl)-alpha-D-glucosaminyl 1-phosphate -> UDP + 3-((R)-3-hydroxytetradecanoyl)-N-acetyl-beta-D-glucosaminyl-(1->6)-2,3-bis((R)-3-hydroxytetradecanoyl)-alpha-D-glucosaminyl 1-phosphate (0.44% of the activity with UDP-2,3-diacylglucosamine) [Radika 1988]; UDP-2,3-bis((R)-3-hydroxytetradecanoyl)-alpha-D-glucosamine + 2,3-bis((R)-3-hydroxytetradecanoyl)-alpha-D-glucosaminyl 1-phosphate => UDP + 2,3-bis((R)-3-hydroxytetradecanoyl)-beta-D-glucosaminyl-(1->6)-2,3-bis((R)-3-hydroxytetradecanoyl)-alpha-D-glucosaminyl 1-phosphate (2,3-diacylglucosamine 1-phosphate is lipid X) [Raetz 1992]; UDP-2,3-bis((R)-3-hydroxytetradecanoyl)-alpha-D-glucosamine + 2,3-bis((R)-3-hydroxytetradecanoyl)-alpha-D-glucosaminyl 1-phosphate => UDP + 2,3-bis((R)-3-hydroxytetradecanoyl)-beta-D-glucosaminyl-(1->6)-2,3-bis((R)-3-hydroxytetradecanoyl)-alpha-D-glucosaminyl 1-phosphate (strong preference for 2,3-diacylated substrates, but the (R)-3-hydroxy substituent is not required) [Raetz 1992]; UDP-2,3-diacylglucosamine + 2,3-diacylglucosamine 1-phosphate -> 2',3'-diacylglucosamine-(beta,1'-6)-2,3-diacylglucosamine 1-phosphate + UDP [Metzger 2009]
Substrates and products in Escherichia coli: LpxB only consumes lipid X in a 1:1 ratio with UDP-2,3-bis(beta-hydroxymyristoyl)-D-glucosamine. Near irreversibility of the LpxB enzyme [Emiola 2014]; analysis of UDP binding site structure and ligand-bound structure of LpxB. The GlcNAc moiety is highly flexible or that UDP-GlcNAc is hydrolysed during soaking. The uracil base binds in a hydrophobic pocket formed by L197, P198, P231, and V233, which is on the second Rossmann-fold domain and facing the deep inter-domain cleft. The P231 carbonyl oxygen also hydrogen-bonds with N3 of uracil and the G199 amide nitrogen hydrogen-bonds with the O4 carbonyl of uracil. In addition, two water molecules connect active site residues to uracil: the first water connects the G199 carbonyl oxygen and the V233 amide nitrogen to O4 of uracil, and the second water connects the G261 amide nitrogen to the O2 carbonyl of uracil [Bohl 2018]
Metals and ions in Escherichia coli: no requirement for divalent cations [Ray 1984]
Activators (+) in Escherichia coli: no requirement for detergent [Ray 1984, Radika 1988, Raetz 1992]; Triton X-100 (between 0 and 0.5 mM Triton X-100 increases the apparent specific activity 5fold) [Metzger 2009]; LpxB catalysis requires the presence of detergents [Zhou 2017]
Inhibitors (-) in Escherichia coli: octyl-beta-D-glucoside [Ray 1984]; Triton X-100 (the ability of LpxB6S to catalyze the reaction of Triton X-100-solubilized substrates is completely abolished) [Bohl 2018]
KM in Escherichia coli: 0.11 mM for UDP-2,3-diacylglucosamine [Radika 1988]; 0.27 mM for 2,3-diacylglucosamine 1-phosphate [Radika 1988]; bi-substrate Michaelis-Menten kinetics for enzyme LpxB, overview [Emiola 2014]
Specific activity in Escherichia coli: specific activity in different recombinant strains [Crowell 1986]; 15.9 µmol/min/mg (purified enzyme) [Radika 1988, Raetz 1992]; 9 µmol/min/mg (purified enzyme) [Milla 1996]; 45 µmol/min/mg (enzyme from membrane-free lysate, at 30°C) [Metzger 2009]; 183 µmol/min/mg (after 4.0fold purification, at 30°C) [Metzger 2009]
Function in Escherichia coli: metabolism (catalyzes the fifth step of lipid A biosynthesis) [Metzger 2009]; metabolism (the enzyme is involved in the lipid A biosynthesis catalyzing the fifth step, LpxH and LpxB may form a complex that performs metabolic channeling. LpxB combines lipid X with the preceding lipid metabolite, UDP-2,3-bis(beta-hydroxymyristoyl)-D-glucosamine, to form lipid A disaccharide. Development of a quantitative model of the nine enzyme-catalyzed steps of Escherichia coli lipid A biosynthesis, modelling, detailed overview) [Emiola 2014]; evolution (LpxB is an inverting glycosyltransferase of family 19 of the GT-B superfamily) [Zhou 2017]; physiological function (role of LpxB as the disaccharide synthetase to condense UDP-DAGn with lipid X to form DSMP and UDP) [Zhou 2017]; evolution (LpxB is among the most highly conserved enzymes in the Raetz pathway) [Bohl 2018]; metabolism (LpxB is a glycosyltransferase in the Raetz (lipid A synthesis) pathway that catalyzes nucleophilic attack of the 6'-hydroxyl of lipid X on the anomeric carbon of UDP-diacyl-glucosamine (UDP-DAG) to form beta(1-6)-tetraacyl-disaccharide 1-phosphate (lipid A disaccharide)) [Bohl 2018]; Escherichia coli enzyme LpxB has a glycosyltransferase-B family fold but with a highly intertwined, C-terminally swapped dimer comprising four domains. Homology modeling using the UDP-N-acetylglucosamine 2-epimerase structure from Thermus thermophilus strain HB8 (PDB ID 1V4V) as template, structure comparisons, overview. The hydrophobic patch (V66, V68, L69, L72, L75, and L76) is essential for productive membrane association or substrate binding [Bohl 2018]; physiological function (most Gram-negative bacteria are surrounded by a glycolipid called lipopolysaccharide (LPS), which forms a barrier to hydrophobic toxins and, in pathogenic bacteria, is a virulence factor. During LPS biosynthesis, the membrane-associated glycosyltransferase (LpxB) forms a tetraacylated disaccharide that is further acylated to form the membrane anchor moiety of LPS. LpxB is essential for growth of Escherichia coli and is among the most highly conserved enzymes in the Raetz pathway) [Bohl 2018]
Localisation in Escherichia coli: cytosol [Ray 1984, Raetz 1992]; enzyme possibly interacts with membranes due to its extreme hydrophobic reaction product [Ray 1984]; membrane (LpxB activity is dependent upon the bulk surface concentration of ist substrates in a mixed micelle assay system, suggesting that catalysis occurs at the membrane interface) [Metzger 2009]; outer membrane [Emiola 2014]; membrane (LpxB is a membrane-associated lipid A enzyme) [Zhou 2017]; membrane (membrane-associated. LpxB is a membrane surface active enzyme. The hydrophobic patch (V66, V68, L69, L72, L75, and L76) is essential for productive membrane association or substrate binding) [Bohl 2018]
Variants in Escherichia coli: D89A (mutant shows no residual catalytic activity) [Metzger 2009]; R201A (mutant shows no residual catalytic activity) [Metzger 2009]; F298E/N316A (site-directed mutagenesis, mutant LpxBFN, the mutant shows 0.0078% of wild-type activity) [Bohl 2018]; L69S (site-directed mutagenesis, the mutation improves solubility and yield of LpxB) [Bohl 2018]; L72S (site-directed mutagenesis, the mutation improves solubility and yield of LpxB) [Bohl 2018]; L72S/L75S (site-directed mutagenesis, the mutant shows 1.74% of wild-type enzyme activity) [Bohl 2018]; L72S/L75S/L76S (site-directed mutagenesis, the mutant shows highly reduced activity compared to wild-type enzyme) [Bohl 2018]; L72S/L76S (site-directed mutagenesis, the mutant shows 32.2% of wild-type enzyme activity) [Bohl 2018]; L75S (site-directed mutagenesis, the mutation improves solubility and yield of LpxB) [Bohl 2018]; L75S/L76S (site-directed mutagenesis, the mutant shows 30.6% of wild-type enzyme activity) [Bohl 2018]; L76S (site-directed mutagenesis, the mutation improves solubility and yield of LpxB) [Bohl 2018]; M207S (site-directed mutagenesis, structure determination as selenomethionine-labeled enzyme) [Bohl 2018]; genetic knockout and complementation of LpxB [Bohl 2018]; N316A (site-directed mutagenesis, mutant LpxBFN, the mutant shows 0.34% of wild-type activity) [Bohl 2018]; R201A (site-directed mutagenesis, mutant LpxBFN, the mutant shows 0.0051% of wild-type activity) [Bohl 2018]; V66S (site-directed mutagenesis, the mutation improves solubility and yield of LpxB) [Bohl 2018]; V66S/V68S/L69S (site-directed mutagenesis, the mutant shows highly reduced activity compared to wild-type enzyme) [Bohl 2018]; V66S/V68S/L69S/L72S/L75S/L76S (site-directed mutagenesis, mutant LpxB6S , the mutation improves solubility and yield of LpxB and shows the least aggregation of all mutants on a size exclusion column) [Bohl 2018]; V68S (site-directed mutagenesis, the mutation improves solubility and yield of LpxB) [Bohl 2018]
Subunits in Escherichia coli: x * 42339, DNA sequence determination [Crowell 1987, Raetz 1992]; x * 42000, SDS-PAGE [Crowell 1986]; dimer (2 * 42000, SDS-PAGE) [Radika 1988]; homooctamer (8 * 43000, SDS-PAGE) [Metzger 2009]; dimer (2 * 40000, about, soluble recombinant enzyme, SDS-PAGE) [Bohl 2018]; purified recombinant LpxB tends to form large, soluble aggregates [Bohl 2018]
Molecular weight in Escherichia coli: nucleotide sequence [Ray 1984]; 42339 Da (x * 42339, DNA sequence determination) [Crowell 1987, Raetz 1992]; 42000 Da (x * 42000, SDS-PAGE) [Crowell 1986]; 42000 Da (2 * 42000, SDS-PAGE) [Radika 1988]; 86000 Da (gel filtration) [Radika 1988]; glycerol-3-phosphate dehydrogenase specifically binds to purified His-tagged enzyme [Milla 1996]; 43000 Da (8 * 43000, SDS-PAGE) [Metzger 2009]; 360000 Da (gel filtration) [Metzger 2009]; 78900 Da (dimeric soluble recombinant enzyme, analytical ultracentrifugation) [Bohl 2018]; 84500 Da (dimeric enzyme, sequence calculation) [Bohl 2018]
pH optimum in Escherichia coli: 8 [Ray 1984]; 8 (assay at) [Radika 1988, Raetz 1992]; 7.5 [Metzger 2009]; LpxB is most active at neutral pH [Zhou 2017]
pH range in Escherichia coli: 6-9 [Metzger 2009]
Temperature optimum in Escherichia coli: 25 °C (assay at) [Radika 1988]; 37 °C (assay at) [Radika 1988]
Thermal stability in Escherichia coli: 60 °C (30 min, inactivation) [Ray 1984]
Storage in Escherichia coli: -80°C, frozen in liquid N2, stable for several years [Raetz 1992]
Crystal structure in Escherichia coli: purified soluble recombinant enzymes, LpxB in the apo form and bound to UDP: LpxB7S, SeMet-LpxB7S, LpxB7S with UDP, and mutant LpxB6S (V66S/V68S/L69S/L72S/L75S/L76S), the ligand-bound structure of LpxB is obtained by soaking crystals with 10mM UDP-N-acytlglucosamine (UDP-GlcNAc), X-ray diffraction structure determination and analysis at 1.98-3.43 A resolution [Bohl 2018]
Cloning in Escherichia coli: expression from plasmid, DNA sequence analysis, lpxB gene is cotranscribed with the lpxA gene located in the same operon [Crowell 1987]; overexpression in Escherichia coli from plasmid, alone and together with gene lpxA, UDP-GlcNAc acyltransferase [Crowell 1986]; overexpression from plasmid as His-tagged protein [Milla 1996]; expressed in Escherichia coli strain XL1-Blue [Metzger 2009]; gene lpxB, recombinant expression of His6-tagged wild-type and mutant enzymes, coexpression of His6-tagged mutants LpxBR201A, LpxBN316A, and LpxBFN, and pull-down assays [Bohl 2018]
Purification in Escherichia coli: purification of lpxB-lacZ gene product [Crowell 1987]; purification as recombinant His-tagged protein from overproducing strain in presence of Triton X-100, copurification of glycerol-3-phosphate dehydrogenase specifically bound to the enzyme [Milla 1996]; Ni-NTA column chromatography and Superdex 200 gel filtration [Metzger 2009]
Application in Escherichia coli: synthesis (synthesis of a variety of artificial fluorinated lipid A precursor analogues on a preparative scale for investigation of structure-function relationships of lipid A derivatives) [Vyplel 1992]
Natural substrates and products in Chlamydia trachomatis: UDP-2-N,3-O-bis[(3R)-3-hydroxytetradecanoyl]-alpha-D-glucosamine + 2-N,3-O-bis[(3R)-3-hydroxytetradecanoyl]-alpha-D-glucosaminyl 1-phosphate -> UDP + 2-N,3-O-bis[(3R)-3-hydroxytetradecanoyl]-beta-D-glucosaminyl-(1->6)-2-N,3-O-bis[(3R)-3-hydroxytetradecanoyl]-alpha-D-glucosaminyl 1-phosphate [Zhou 2017]
Activators (+) in Chlamydia trachomatis: LpxB catalysis requires the presence of detergents [Zhou 2017]
Function in Chlamydia trachomatis: evolution (LpxB is an inverting glycosyltransferase of family 19 of the GT-B superfamily) [Zhou 2017]; malfunction (overexpression of LpxB in Escherichia coli results in the accumulation of aberrant tubular membranes of a uniform diameter along the inner surface of the bacterial inner membrane, suggesting that the accumulation of the lipid product of the LpxB reaction, 2',3'-diacylglucosamine-(beta,1'-6)-2,3-diacylglucosamine-1-phosphate (DSMP), is toxic to cells) [Zhou 2017]; physiological function (role of LpxB as the disaccharide synthetase to condense UDP-DAGn with lipid X to form DSMP and UDP) [Zhou 2017]
Localisation in Chlamydia trachomatis: membrane (LpxB is a membrane-associated lipid A enzyme) [Zhou 2017]
pH optimum in Chlamydia trachomatis: LpxB is most active at neutral pH [Zhou 2017]
Cloning in Chlamydia trachomatis: gene lpxB, recombinant overexpression of LpxB in Escherichia coli resulting in the accumulation of aberrant tubular membranes of a uniform diameter along the inner surface of the bacterial inner membrane, suggesting that the accumulation of the lipid product of the LpxB reaction, 2',3'-diacylglucosamine-(beta,1'-6)-2,3-diacylglucosamine-1-phosphate (DSMP), is toxic to cells [Zhou 2017]
Natural substrates and products in Legionella pneumophila: involved in the biosynthetic pathway leading to 3-aminoglucosamine analogues of lipid A, responsible for cytotoxic effect on the host Acanthamoeba castellanii [Albers 2007]
Cloning in Legionella pneumophila: expressed in Escherichia coli MN7 (temperature sensitive lpxB mutant), expression of protein complements growth at 30 and 42°C [Albers 2007]
Substrates and products in Haemophilus influenzae: UDP-2,3-diacylglucosamine + 2,3-diacylglucosamine 1-phosphate -> 2',3'-diacylglucosamine-(beta,1'-6)-2,3-diacylglucosamine 1-phosphate + UDP [Metzger 2009]
Function in Haemophilus influenzae: metabolism (catalyzes the fifth step of lipid A biosynthesis) [Metzger 2009]
Subunits in Haemophilus influenzae: monomer (1 * 42000, SDS-PAGE) [Metzger 2009]
Molecular weight in Haemophilus influenzae: 42000 Da (gel filtration) [Metzger 2009]
Natural substrates and products in Arabidopsis thaliana: formation of lipid A disaccharide from UDP-GlcNAc and lipid X, i.e. 2,3-diacylglucosamine 1-phosphate, releasing UDP. Lipid X, i.e. 2,3-diacylglucosamine 1-phosphate, bears two R-3-hydroxymyristoyl chains in Arabidopsis thaliana and is a key precursor of lipid A. No other lipid X molecular species are detected [Metzger 2010]; UDP-2,3-bis(3-hydroxytetradecanoyl)glucosamine + 2,3-bis(3-hydroxytetradecanoyl)-beta-D-glucosaminyl 1-phosphate -> UDP + 2,3-bis(3-hydroxytetradecanoyl)-D-glucosaminyl-(1->6)-beta-D-2,3-bis(3-hydroxytetradecanoyl)-beta-D-glucosaminyl 1-phosphate [Metzger 2010]
Function in Arabidopsis thaliana: malfunction (42fold accumulation of 2,3-diacylglucosamine 1-phosphate in Arabidopsis thaliana atlpxb-1 mutant) [Metzger 2010]
Localisation in Arabidopsis thaliana: mitochondrion [Metzger 2010]; lipid X levels in mitochondria are 3 and 48fold higher than in chloroplasts or whole cell homogenates, respectively. Lipid X is undetectable in the plasma membrane [Metzger 2010]
Natural substrates and products in Escherichia coli MC1061/pSR8: UDP-2,3-bis((R)-3-hydroxytetradecanoyl)-alpha-D-glucosamine + 2,3-bis((R)-3-hydroxytetradecanoyl)-alpha-D-glucosaminyl 1-phosphate -> UDP + 2,3-bis((R)-3-hydroxytetradecanoyl)-beta-D-glucosaminyl-(1->6)-2,3-bis((R)-3-hydroxytetradecanoyl)-alpha-D-glucosaminyl 1-phosphate (involved with EC 2.3.1.129 and EC 2.7.1.130 in the biosynthesis of the phosphorylated glycolipid, Lipid A, in the outer membrane of E. coli and other gram-negative bacteria) [Raetz 1992]
Substrates and products in Escherichia coli MC1061/pSR8: UDP-2,3-bis((R)-3-hydroxytetradecanoyl)-alpha-D-glucosamine + 2,3-bis((R)-3-hydroxytetradecanoyl)-alpha-D-glucosaminyl 1-phosphate -> UDP + 2,3-bis((R)-3-hydroxytetradecanoyl)-beta-D-glucosaminyl-(1->6)-2,3-bis((R)-3-hydroxytetradecanoyl)-alpha-D-glucosaminyl 1-phosphate (2,3-diacylglucosamine 1-phosphate is lipid X) [Radika 1988]; UDP-3-((R)-3-hydroxytetradecanoyl)-N-acetyl-alpha-D-glucosamine + 2,3-bis((R)-3-hydroxytetradecanoyl)-alpha-D-glucosaminyl 1-phosphate -> UDP + 3-((R)-3-hydroxytetradecanoyl)-N-acetyl-beta-D-glucosaminyl-(1->6)-2,3-bis((R)-3-hydroxytetradecanoyl)-alpha-D-glucosaminyl 1-phosphate (0.44% of the activity with UDP-2,3-diacylglucosamine) [Radika 1988]; UDP-2,3-bis((R)-3-hydroxytetradecanoyl)-alpha-D-glucosamine + 2,3-bis((R)-3-hydroxytetradecanoyl)-alpha-D-glucosaminyl 1-phosphate => UDP + 2,3-bis((R)-3-hydroxytetradecanoyl)-beta-D-glucosaminyl-(1->6)-2,3-bis((R)-3-hydroxytetradecanoyl)-alpha-D-glucosaminyl 1-phosphate (2,3-diacylglucosamine 1-phosphate is lipid X) [Raetz 1992]; UDP-2,3-bis((R)-3-hydroxytetradecanoyl)-alpha-D-glucosamine + 2,3-bis((R)-3-hydroxytetradecanoyl)-alpha-D-glucosaminyl 1-phosphate => UDP + 2,3-bis((R)-3-hydroxytetradecanoyl)-beta-D-glucosaminyl-(1->6)-2,3-bis((R)-3-hydroxytetradecanoyl)-alpha-D-glucosaminyl 1-phosphate (strong preference for 2,3-diacylated substrates, but the (R)-3-hydroxy substituent is not required) [Raetz 1992]
Substrates and products in Rhizobium leguminosarum: UDP-2,3-bis((R)-3-hydroxytetradecanoyl)-alpha-D-glucosamine + 2,3-bis((R)-3-hydroxytetradecanoyl)-alpha-D-glucosaminyl 1-phosphate -> UDP + 2,3-bis((R)-3-hydroxytetradecanoyl)-beta-D-glucosaminyl-(1->6)-2,3-bis((R)-3-hydroxytetradecanoyl)-alpha-D-glucosaminyl 1-phosphate (2,3-diacylglucosamine 1-phosphate is lipid X) [Price 1994]; UDP-2,3-bis((R)-3-hydroxytetradecanoyl)-alpha-D-glucosamine + 2,3-bis((R)-3-hydroxytetradecanoyl)-alpha-D-glucosaminyl 1-phosphate -> UDP + 2,3-bis((R)-3-hydroxytetradecanoyl)-beta-D-glucosaminyl-(1->6)-2,3-bis((R)-3-hydroxytetradecanoyl)-alpha-D-glucosaminyl 1-phosphate (lipid X isolated from E. coli) [Price 1994]
Specific activity in Rhizobium leguminosarum: coupled assay, first 3 steps of lipid A biosynthesis [Price 1994]
pH optimum in Rhizobium leguminosarum: 8 (assay at) [Price 1994]
Temperature optimum in Rhizobium leguminosarum: 30 °C (assay at) [Price 1994]
Natural substrates and products in Arabidopsis thaliana Col-0: formation of lipid A disaccharide from UDP-GlcNAc and lipid X, i.e. 2,3-diacylglucosamine 1-phosphate, releasing UDP. Lipid X, i.e. 2,3-diacylglucosamine 1-phosphate, bears two R-3-hydroxymyristoyl chains in Arabidopsis thaliana and is a key precursor of lipid A. No other lipid X molecular species are detected [Metzger 2010]; UDP-2,3-bis(3-hydroxytetradecanoyl)glucosamine + 2,3-bis(3-hydroxytetradecanoyl)-beta-D-glucosaminyl 1-phosphate -> UDP + 2,3-bis(3-hydroxytetradecanoyl)-D-glucosaminyl-(1->6)-beta-D-2,3-bis(3-hydroxytetradecanoyl)-beta-D-glucosaminyl 1-phosphate [Metzger 2010]
Substrates and products in Escherichia coli C41(DE3): UDP-2,3-diacylglucosamine + 2,3-diacylglucosamine 1-phosphate -> 2',3'-diacylglucosamine-(beta,1'-6)-2,3-diacylglucosamine 1-phosphate + UDP [Metzger 2009]
Natural substrates and products in Chlamydia trachomatis D/UW-3/Cx: UDP-2-N,3-O-bis[(3R)-3-hydroxytetradecanoyl]-alpha-D-glucosamine + 2-N,3-O-bis[(3R)-3-hydroxytetradecanoyl]-alpha-D-glucosaminyl 1-phosphate -> UDP + 2-N,3-O-bis[(3R)-3-hydroxytetradecanoyl]-beta-D-glucosaminyl-(1->6)-2-N,3-O-bis[(3R)-3-hydroxytetradecanoyl]-alpha-D-glucosaminyl 1-phosphate [Zhou 2017]

Enzyme: EC 2.4.1.182: lipid-A-disaccharide synthase.
Class: Transferases > Glycosyltransferases > Hexosyltransferases
Synonyms: lcsC, lcsC/lpxB1, Legionella cytotoxic suppressor C, lipid A disaccharide synthase, lipid A disaccharide synthetase, LpxB, More, pgsB, synthase, lipid A disaccharide
MetaCyc pathways: lipid IVA biosynthesis (2,3-diamino-2,3-dideoxy-D-glucopyranose-containing); lipid IVA biosynthesis (E. coli); lipid IVA biosynthesis (H. pylori); lipid IVA biosynthesis (P. gingivalis); lipid IVA biosynthesis (P. putida); lipid IVA biosynthesis (Vibrio cholerae serogroup O1 El Tor); lipid IVA biosynthesis (generic)
BRENDA pathways: lipid A biosynthesis
KEGG pathways: Lipopolysaccharide biosynthesis
Protein in Escherichia coli: studied in [Ray 1984, Vyplel 1992, Metzger 2009]; gene lpxB gene [Crowell 1987, Crowell 1986, Milla 1996]; MC1061/pSR8, overvproducing strain [Radika 1988, Raetz 1992]; lpxB (P10441) [Emiola 2014, Zhou 2017, Bohl 2018]
Names used in Escherichia coli: LpxB [Crowell 1987, Milla 1996, Metzger 2009, Emiola 2014, Zhou 2017, Bohl 2018]; lipid A disaccharide synthase [Metzger 2009, Bohl 2018]; lipid A disaccharide synthetase [Zhou 2017]; pgsB [Zhou 2017]
Protein in Chlamydia trachomatis: lpxB (O84416) [Zhou 2017]
Names used in Chlamydia trachomatis: lipid A disaccharide synthetase [Zhou 2017]; LpxB [Zhou 2017]
Protein in Legionella pneumophila: lpxB2 (Q5WSK6), lpxB1 (Q5WWX7), lpxB1 (Q5X5J5) (lpxB2 (Q5WSK6): IpxB2, strain Lens; strains Philadelphia-1, Paris, and Lens, preferentially expressed in the exponential and early stationary phases, Acanthamoeba castellanii used as a host cell, construction of a insertion deletion; lpxB1 (Q5WWX7): IpxB1, strain Lens; strains Philadelphia-1, Paris, and Lens, preferentially expressed in the exponential and early stationary phases, Acanthamoeba castellanii used as a host cell, construction of a insertion deletion; lpxB1 (Q5X5J5): IpxB1, strain Paris; strains Philadelphia-1, Paris, and Lens, preferentially expressed in the exponential and early stationary phases, Acanthamoeba castellanii used as a host cell, construction of a insertion deletion) [Albers 2007]
Names used in Legionella pneumophila: lcsC (paralogue of the lipid A disaccharide synthase lpxB, lpxB1 forms a transcriptional unit with gnnA encoding a putative UDP-GlcNAc oxidase) [Albers 2007]; lcsC/lpxB1 [Albers 2007]; Legionella cytotoxic suppressor C [Albers 2007]; two paralogues, lpxB1 and lpxB2 [Albers 2007]
Protein in Haemophilus influenzae: studied in [Metzger 2009]
Names used in Haemophilus influenzae: lipid A disaccharide synthase [Metzger 2009]; LpxB [Metzger 2009]
Protein in Arabidopsis thaliana: LPXB (F4IF99) [Metzger 2010]
Names used in Arabidopsis thaliana: LpxB [Metzger 2010]
Protein in Escherichia coli MC1061/pSR8: MC1061/pSR8, overvproducing strain [Radika 1988, Raetz 1992]
Protein in Rhizobium leguminosarum: biovars phaseoli CE3 and viciae 8401 [Price 1994]
Protein in Arabidopsis thaliana Col-0: LPXB (F4IF99) [Metzger 2010]
Protein in Escherichia coli C41(DE3): studied in [Metzger 2009]
Protein in Chlamydia trachomatis D/UW-3/Cx: lpxB (O84416) [Zhou 2017]

References:
[Ray 1984] Ray, B.L.; Painter, G.; Raetz, C.R.H. The biosynthesis of gram-negative endotoxin. Formation of lipid A disaccharides from monosaccharide precursors in extracts of Escherichia coli (1984), J. Biol. Chem., 259, 4852-4859.
[Crowell 1987] Crowell, D.N.; Reznikoff, W.S.; Raetz, C.R.H. Nucleotide sequence of the Escherichia coli gene for lipid A disaccharide synthase (1987), J. Bacteriol., 169, 5727-5734.
[Crowell 1986] Crowell, D.N.; Anderson, M.S.; Raetz, C.R.H. Molecular cloning of the genes for lipid A disaccharide synthase and UDP-N-acetylglucosamine acyltransferase in Escherichia coli (1986), J. Bacteriol., 168, 152-159.
[Radika 1988] Radika, K.; Raetz, C.R.H. Purification and properties of lipid A disaccharide synthase of Escherichia coli (1988), J. Biol. Chem., 263, 14859-14867.
[Raetz 1992] Raetz, C.R.H. Lipid A disaccharide synthase from Escherichia coli (1992), Methods Enzymol., 209, 455-466.
[Vyplel 1992] Vyplel, H.; Scholz, D.; Loibner, H.; Kern, M.; Bednarik, K.; Schaller, H. Synthesis of fluorinated analogues of lipid A (1992), Tetrahedron Lett., 33, 1261-1264.
[Milla 1996] Milla, M.E.; Raetz, C.R.H. Association of lipid A disaccharide synthase with aerobic glycerol-3-phosphate dehydrogenase in extracts of Escherichia coli (1996), Biochim. Biophys. Acta, 1304, 245-253.
[Price 1994] Price, N.P.J.; Kelly, T.M.; Raetz, C.R.H.; Carlson, R.W. Biosynthesis of a structurally novel lipid A in Rhizobium leguminosarum: Identification and characterization of six metabolic steps leading from UDP-GlcNAc to 3-deoxy-D-manno-2-octulosonic acid2-lipid IVA (1994), J. Bacteriol., 176, 4646-4655.
[Albers 2007] Albers, U.; Tiaden, A.; Spirig, T.; Al Alam, D.; Goyert, S.M.; Gangloff, S.C.; Hilbi, H. Expression of Legionella pneumophila paralogous lipid A biosynthesis genes under different growth conditions (2007), Microbiology, 153, 3817-3829.
[Metzger 2009] Metzger, L.E.; Raetz, C.R. Purification and characterization of the lipid A disaccharide synthase (LpxB) from Escherichia coli, a peripheral membrane protein (2009), Biochemistry, 48, 11559-11571.
[Metzger 2010] Metzger, L.E.; Raetz, C.R. An alternative route for UDP-diacylglucosamine hydrolysis in bacterial lipid A biosynthesis (2010), Biochemistry, 49, 6715-6726.
[Emiola 2014] Emiola, A.; George, J.; Andrews, S.S. A complete pathway model for lipid A biosynthesis in Escherichia coli (2014), PLoS ONE, 10, e0121216.
[Zhou 2017] Zhou, P.; Zhao, J. Structure, inhibition, and regulation of essential lipid A enzymes (2017), Biochim. Biophys. Acta, 1862, 1424-1438 .
[Bohl 2018] Bohl, T.E.; Shi, K.; Lee, J.K.; Aihara, H. Crystal structure of lipid A disaccharide synthase LpxB from Escherichia coli (2018), Nat. Commun., 9, 377 .